3-dimethylallyl-4-hydroxybenzoate biosynthesis (MetaCyc pathway)

4 reactions in ModelSEED biochemistry, ordered through shared intermediates.

1. NAD + Prephenate => NADH + CO2 + p-hydroxyphenylpyruvate
  Prephenate:NAD+ oxidoreductase(decarboxylating), rxn01268; EC 1.3.1.12
2. DMAPP + p-hydroxyphenylpyruvate => PPi + 3-Dimethylallyl-4-hydroxyphenylpyruvate
  R06757, rxn04578; EC 2.5.1.111
3. O2 + 3-Dimethylallyl-4-hydroxyphenylpyruvate => CO2 + 3-Dimethylallyl-4-hydroxymandelic acid
  R06758, rxn04579; EC 1.13.11.83
4. O2 + 3-Dimethylallyl-4-hydroxymandelic acid => H2O + CO2 + 3-Dimethylallyl-4-hydroxybenzoate
  R06759, rxn04580; EC 1.13.12.23

Classes: Aromatic Compound Biosynthesis; Antibiotic Biosynthesis; Secondary Metabolite Biosynthesis

Contained in: novobiocin biosynthesis